POLR3B: pathway-derived functional interactions
Reactome functional interaction network. Organism: Homo sapiens.

POLR3B is acted on by [activation] NFIA, NFIB, NFIC, NFIX, SSB.
POLR3B is functionally linked, without direction, to [same complex, shared input] BDP1, BRF1, BRF2, GTF3A, GTF3C1, GTF3C2, GTF3C3, GTF3C4, GTF3C5, GTF3C6, POU2F1, SNAPC1, SNAPC2, SNAPC3, SNAPC4, SNAPC5, TBP, ZNF143.
POLR3B is functionally linked, without direction, to [same complex] CRCP, POLR1C, POLR1D, POLR2E, POLR2F, POLR2H, POLR2K, POLR2L, POLR3A, POLR3C, POLR3D, POLR3E, POLR3F, POLR3G, POLR3GL, POLR3H, POLR3K.